Relations of Homo sapiens LRRC1 in Comparative Toxicogenomics Database, through Pathway Commons
This database curates links between chemicals and genes. Its gene-to-gene pairs are inferred by rule, often only because both genes are linked to the same chemical, so the cited papers may not show a direct effect.

LRRC1 has its expression controlled by INS [PMID 28628672]; NOG [PMID 27188386].
LRRC1 is affected by 17beta-estradiol [PMID 20660070]; 2,2',4,4'-Tetrabromodiphenyl ether [PMID 31675489]; 3-isobutyl-1-methyl-7H-xanthine [PMID 28628672]; 4,4'-sulfonyldiphenol [PMID 28628672, 31945527]; Arsenic [PMID 25304211]; CGP 52608 [PMID 28238834]; Delta(9)-tetrahydrocannabinol [PMID 29691375]; FR900359 [PMID 37730182]; aflatoxin B1 [PMID 20106945, 27153756]; all-trans-retinoic acid [PMID 21934132]; aristolochic acid A [PMID 33212167]; benzo[a]pyrene [PMID 32234424]; benzo[a]pyrene diol epoxide I [PMID 19150397]; bisphenol A [PMID 31601247, 31675489]; cyclosporin A [PMID 25562108, 27989131]; dexamethasone [PMID 28628672]; dorsomorphin [PMID 27188386]; fulvestrant [PMID 31601247]; indometacin [PMID 28628672]; ivermectin [PMID 32959892]; nickel atom [PMID 25583101]; permethrin [PMID 37047231]; progesterone [PMID 17404688, 20660070, 21540246]; sunitinib [PMID 31533062]; tert-butyl hydroperoxide [PMID 15336504].
LRRC1 is affected by valproic acid [PMID 23179753, 24383497, 26272509, 27188386, 29154799].
LRRC1 is in a complex with RORA.